KIAA0020: innate immunity interactions
Curated in InnateDB. Organism: Homo sapiens.

- RNF2 interacts with KIAA0020 (physical association). anti bait coimmunoprecipitation, epithelial cell, prostate gland, PMID 24457600; affinity chromatography technology, PMID 24457600